Organism: Escherichia coli O6:H1 (strain CFT073 / ATCC 700928 / UPEC)

Member: Phosphomethylpyrimidine synthase, gene thiC (c4951), UniProt Q8FB77, EC 4.1.99.17
  5-amino-1-(5-phospho-beta-D-ribosyl)imidazole + S-adenosyl-L-methionine = 4-amino-2-methyl-5-(phosphooxymethyl)pyrimidine + CO + 5'-deoxyadenosine + formate + L-methionine + 3 H(+) [RHEA:24840]
  Cofactors: [4Fe-4S] cluster
  Function: Catalyzes the synthesis of the hydroxymethylpyrimidine phosphate (HMP-P) moiety of thiamine from aminoimidazole ribotide (AIR) in a radical S-adenosyl-L-methionine (SAM)-dependent reaction.
  Evidence for the pathway: by sequence model
Member: Thiazole synthase, gene thiG (c4947), UniProt Q8FB81, EC 2.8.1.10
  [ThiS sulfur-carrier protein]-C-terminal-Gly-aminoethanethioate + 2-iminoacetate + 1-deoxy-D-xylulose 5-phosphate = [ThiS sulfur-carrier protein]-C-terminal Gly-Gly + 2-[(2R,5Z)-2-carboxy-4-methylthiazol-5(2H)-ylidene]ethyl phosphate + 2 H2O + H(+) [RHEA:26297]
  Location: Cytoplasm
  Evidence for the pathway: by sequence model
Member: tRNA sulfurtransferase, gene thiI (c0534), UniProt Q8FKB7, EC 2.8.1.4
  [ThiI sulfur-carrier protein]-S-sulfanyl-L-cysteine + a uridine in tRNA + 2 reduced [2Fe-2S]-[ferredoxin] + ATP + H(+) = [ThiI sulfur-carrier protein]-L-cysteine + a 4-thiouridine in tRNA + 2 oxidized [2Fe-2S]-[ferredoxin] + AMP + diphosphate [RHEA:24176]
  [ThiS sulfur-carrier protein]-C-terminal Gly-Gly-AMP + S-sulfanyl-L-cysteinyl-[cysteine desulfurase] + AH2 = [ThiS sulfur-carrier protein]-C-terminal-Gly-aminoethanethioate + L-cysteinyl-[cysteine desulfurase] + A + AMP + 2 H(+) [RHEA:43340]
  Location: Cytoplasm
  Evidence for the pathway: by sequence model

Sub-pathway: 4-methyl-5-(2-phosphoethyl)-thiazole from 5-(2-hydroxyethyl)-4-methylthiazole
Step 1 of 1: Hydroxyethylthiazole kinase, gene thiM (c2631), UniProt Q8FFY0, EC 2.7.1.50
  5-(2-hydroxyethyl)-4-methylthiazole + ATP = 4-methyl-5-(2-phosphooxyethyl)-thiazole + ADP + H(+) [RHEA:24212]
  Cofactors: Mg(2+)
  Function: Catalyzes the phosphorylation of the hydroxyl group of 4-methyl-5-beta-hydroxyethylthiazole (THZ).
  Evidence for the pathway: by sequence model

Sub-pathway: thiamine phosphate from 4-amino-2-methyl-5-diphosphomethylpyrimidine and 4-methyl-5-(2-phosphoethyl)-thiazole
Step 1 of 1: Thiamine-phosphate synthase, gene thiE (c4950), UniProt Q8FB78, EC 2.5.1.3
  2-[(2R,5Z)-2-carboxy-4-methylthiazol-5(2H)-ylidene]ethyl phosphate + 4-amino-2-methyl-5-(diphosphooxymethyl)pyrimidine + 2 H(+) = thiamine phosphate + CO2 + diphosphate [RHEA:47844]
  2-(2-carboxy-4-methylthiazol-5-yl)ethyl phosphate + 4-amino-2-methyl-5-(diphosphooxymethyl)pyrimidine + 2 H(+) = thiamine phosphate + CO2 + diphosphate [RHEA:47848]
  4-methyl-5-(2-phosphooxyethyl)-thiazole + 4-amino-2-methyl-5-(diphosphooxymethyl)pyrimidine + H(+) = thiamine phosphate + diphosphate [RHEA:22328]
  Cofactors: Mg(2+)
  Function: Condenses 4-methyl-5-(beta-hydroxyethyl)thiazole monophosphate (THZ-P) and 2-methyl-4-amino-5-hydroxymethyl pyrimidine pyrophosphate (HMP-PP) to form thiamine monophosphate (TMP).
  Evidence for the pathway: by sequence model

Sub-pathway: thiamine phosphate from thiamine
Step 1 of 1: Thiamine kinase, gene thiK (c1379), UniProt Q8FIN3, EC 2.7.1.89
  thiamine + ATP => thiamine phosphate + ADP + H(+) [RHEA:12012]
  Evidence for the pathway: by sequence model

Sub-pathway: thiamine diphosphate from thiamine phosphate
Step 1 of 1: Thiamine-monophosphate kinase, gene thiL (c0528), UniProt P0AGG1, EC 2.7.4.16
  thiamine phosphate + ATP = thiamine diphosphate + ADP [RHEA:15913]
  Function: Catalyzes the ATP-dependent phosphorylation of thiamine-monophosphate (TMP) to form thiamine-pyrophosphate (TPP), the active form of vitamin B1.
  Evidence for the pathway: by sequence model

Pathway: thiamine diphosphate biosynthesis (cofactor biosynthesis) in Escherichia coli O6:H1 (strain CFT073 / ATCC 700928 / UPEC).
